Organism: Pelodictyon luteolum DSM 273
Source: RegPrecise 3
Regulator type: Transcription factor
Regulation mode: repressor
Size: 2 genes in 1 operons
Method: comparative genomics reconstruction; positions are relative to the first gene's start codon

Regulated operons:
- groS-groL. Site: TTAGCACTCGGCGTTGTTGAGTGCTAA at -95 (score 7.4). Genes: groS (Plut_0541): Heat shock protein 60 family co-chaperone GroES; groL (Plut_0542): Heat shock protein 60 family chaperone GroEL.

Regulon: HrcA regulon
Biological process: Heat shock response
Effector: Heat shock
Regulator family: HrcA
Regulator locus tag: Plut_1489
Regulog: HrcA - Chlorobiales
